Type: protein
Organism: Homo sapiens

Curated causal relations that act on it:
1. Unfolded_Proteins (stimulus) up-regulates [this protein] (indirect).
  Evidence (PMID 11847130; Homo sapiens): Like many ER folding factors, [this protein] transcripts are induced by agents that cause the accumulation of unfolded proteins in the ER.
2. ERO1A (ERO1-like protein alpha) stabilizes [this protein] by binding.
  Evidence (PMID 11847130; Homo sapiens, HeLa cell): Here, we report the functional characterization of a novel UPR-induced ER resident protein ([this protein]) that forms mixed disulfides with both hEROs, as well as with partially unfolded Ig subunits.
3. ERO1B (ERO1-like protein beta) stabilizes [this protein] by binding.
  Evidence (PMID 11847130; Homo sapiens, HeLa cell): Here, we report the functional characterization of a novel UPR-induced ER resident protein ([this protein]) that forms mixed disulfides with both hEROs, as well as with partially unfolded Ig subunits.

Regulated entity: ERP44
Identifier: Q9BS26
Protein name: Endoplasmic reticulum resident protein 44